Lysine degradation (SABIO-RK pathway)

1. NAD+ + L-Homoserine <-> NADH + H+ + L-Aspartate 4-semialdehyde
2. NADP+ + L-Homoserine <-> H+ + NADPH + L-Aspartate 4-semialdehyde
   homoserine dehydrogenase (EC 1.1.1.3): Arabidopsis thaliana AKHSDH2 (O81852), AKHSDH1 (Q9SA18); Escherichia coli thrA (P00561); Saccharomyces cerevisiae
   activators (+): Alanine; Cysteine; Isoleucine; Serine; Valine
   inhibitors (-): Cysteine; L-Lysine; L-Threonine; Leucine; Threonine
3. H2O + NADP+ + N6-(L-1,3-Dicarboxypropyl)-L-lysine <-> H+ + L-Glutamate + NADPH + L-2-Aminoadipate 6-semialdehyde
4. NAD+ + H2O + N6-(L-1,3-Dicarboxypropyl)-L-lysine <-> NADH + H+ + L-Lysine + 2-Oxoglutarate
   saccharopine dehydrogenase (NAD+, L-lysine-forming) (EC 1.5.1.7): Saccharomyces cerevisiae LYS1 (P38998)
   inhibitors (-): Glutarate; L-Leucine; N-Oxaloglycine; Oxaloacetate; Pyruvate
5. H2O + NADP+ + N6-(L-1,3-Dicarboxypropyl)-L-lysine <-> H+ + L-Lysine + NADPH + 2-Oxoglutarate
   saccharopine dehydrogenase (NADP+, L-lysine-forming) (EC 1.5.1.8): Arabidopsis thaliana LKR/SDH (Q9SMZ4); Glycine max; Homo sapiens AASS (Q9UDR5); Oryza sativa; Sorghum bicolor; Zea mays O04709
6. NAD+ + H2O + N6-(L-1,3-Dicarboxypropyl)-L-lysine <-> NADH + H+ + L-Glutamate + L-2-Aminoadipate 6-semialdehyde
   saccharopine dehydrogenase (NAD+, L-glutamate-forming) (EC 1.5.1.9): Arabidopsis thaliana LKR/SDH (Q9SMZ4); Glycine max; Oryza sativa; Sorghum bicolor
7. Glutaryl-CoA + Acceptor <-> CO2 + Crotonoyl-CoA + Reduced acceptor
   glutaryl-CoA dehydrogenase (EC 1.3.8.6): Homo sapiens GCDH (Q92947)
8. ATP + meso-2,6-Diaminoheptanedioate + UDP-N-acetylmuramoyl-L-alanyl-D-glutamate <-> ADP + Phosphate + UDP-N-acetylmuramoyl-L-alanyl-D-gamma-glutamyl-meso-2,6-diaminopimelate
   UDP-N-acetylmuramoyl-L-alanyl-D-glutamate---2,6-diaminopimelate ligase (EC 6.3.2.13): Mycobacterium tuberculosis murE (P9WJL3)
   inhibitors (-): 2-Chloro-5-(5-{[3-(3-nitrophenyl)-4-oxo-2-thioxo-1,3-thiazolidin-5-ylidene]methyl}-2-furyl)benzoic acid; 2-Chloro-5-(5-{[3-(4-nitrophenyl)-4-oxo-2-thioxo-1,3-thiazolidin-5-ylidene]methyl}-2-furyl)benzoic acid; Cycloserine
   cofactors: Mg2+
9. NAD+ + H2O + 4-Trimethylammoniobutanal <-> NADH + H+ + 4-Trimethylammoniobutanoate
   4-trimethylammoniobutyraldehyde dehydrogenase (EC 1.2.1.47): Homo sapiens ALDH9A1 (P49189); Rattus norvegicus Aldh9a1 (Q9JLJ3)
10. Glycine + 4-Trimethylammoniobutanal <-> 3-Hydroxy-N6,N6,N6-trimethyl-L-lysine
11. UDPgalactose + 5-Hydroxy-L-lysine <-> UDP + Procollagen 5-(D-galactosyl)-L-lysine
12. UDPgalactose + 5-Hydroxy-L-lysine <-> UDP + Procollagen 5-(D-galactosyloxy)-L-lysine
   procollagen galactosyltransferase (EC 2.4.1.50): Homo sapiens
13. 2-Oxoglutarate + N6-Acetyl-LL-2,6-diaminoheptanedioate <-> L-Glutamate + N-Acetyl-L-2-amino-6-oxopimelate
14. H2O + N6-Acetyl-LL-2,6-diaminoheptanedioate <-> Acetate + LL-2,6-Diaminoheptanedioate
15. 2-Oxoglutarate + N-Succinyl-LL-2,6-diaminoheptanedioate <-> L-Glutamate + N-Succinyl-2-L-amino-6-oxoheptanedioate
16. O2 + 2-Oxoglutarate + N6,N6,N6-Trimethyl-L-lysine <-> CO2 + Succinate + 3-Hydroxy-N6,N6,N6-trimethyl-L-lysine
17. Protein + N6,N6,N6-Trimethyl-L-lysine <-> H2O + Protein N6,N6,N6-trimethyl-L-lysine
18. O2 + 2-Oxoglutarate + N6,N6,N6-Trimethyl-L-lysine <-> H2O + CO2 + Succinate + 3-Hydroxy-N6,N6,N6-trimethyl-L-lysine
19. L-Lysine + Acetyl-CoA <-> Coenzyme A + N6-Acetyl-L-lysine
20. 2 Acetyl-CoA <-> Coenzyme A + Acetoacetyl-CoA
   acetyl-CoA C-acetyltransferase (EC 2.3.1.9): Arabidopsis thaliana PED1 (Q56WD9); Candida tropicalis PACTA (Q12598); Clostridium acetobutylicum thlA (P45359); Enterococcus faecalis EF_1364 (Q835L3), mvaE (Q9FD70); Helianthus annuus; Homo sapiens ACAT1 (P24752); Rattus norvegicus Acat1 (P17764), Acat2 (Q5XI22); Rhizobium sp. (Cicer); Sus scrofa LCTHIO (Q9TUF6); Thermus thermophilus; Zoogloea ramigera
   acetyl-CoA C-acyltransferase (EC 2.3.1.16): Candida tropicalis P33290; Escherichia coli fadA (P21151), fadB (P21177); Helianthus annuus; Mycobacterium tuberculosis fadA5 (I6XHI4), fadA6 (I6XHJ3); Rattus norvegicus Acaa1b (P07871), Scp2 (P11915), Acaa2 (P13437), Acaa1a (P21775)
   [acyl-carrier-protein] S-acetyltransferase (EC 2.3.1.38): Streptomyces collinus
   activators (+): K+; KCl; NaCl
   cofactors: Mg2+
21. Acetyl-CoA + 2,3,4,5-Tetrahydrodipicolinate <-> Coenzyme A + N-Acetyl-L-2-amino-6-oxopimelate
22. Acetyl-CoA + N6-Hydroxy-L-lysine <-> Coenzyme A + N6-Acetyl-N6-hydroxy-L-lysine
23. UDP-D-galactose + 5-Hydroxy-L-lysine <-> UDP + Procollagen 5-(D-galactosyloxy)-L-lysine
24. NAD+ + H2O + 5-Aminopentanal <-> NADH + H+ + 5-Aminopentanoate
   aldehyde dehydrogenase (NAD+) (EC 1.2.1.3): Homo sapiens ALDH9A1 (P49189)
25. Glutaryl-CoA + Electron-transferring flavoprotein <-> CO2 + Crotonoyl-CoA + Reduced electron-transferring flavoprotein
   glutaryl-CoA dehydrogenase (EC 1.3.8.6): Homo sapiens GCDH (Q92947); Sus scrofa
26. ATP + D-Alanyl-D-alanine + UDP-N-acetylmuramoyl-L-alanyl-D-gamma-glutamyl-meso-2,6-diaminopimelate <-> ADP + Phosphate + UDP-N-acetylmuramoyl-L-alanyl-D-glutamyl-6-carboxy-L-lysyl-D-alanyl-D-alanine
   UDP-N-acetylmuramoyl-tripeptide---D-alanyl-D-alanine ligase (EC 6.3.2.10): Escherichia coli murF (P11880); Mycobacterium tuberculosis murF (P9WJL1)
   inhibitors (-): 2-Chloro-5-(5-{[3-(3-nitrophenyl)-4-oxo-2-thioxo-1,3-thiazolidin-5-ylidene]methyl}-2-furyl)benzoic acid; 2-Chloro-5-(5-{[3-(4-nitrophenyl)-4-oxo-2-thioxo-1,3-thiazolidin-5-ylidene]methyl}-2-furyl)benzoic acid; Cycloserine
   cofactors: Mg2+
27. O2 + L-Pipecolate <-> H2O2 + 2,3,4,5-Tetrahydropyridine-2-carboxylate
   L-pipecolate oxidase (EC 1.5.3.7): Schizosaccharomyces pombe fap1 (O43029)
28. NADP+ + L-Pipecolate <-> H+ + NADPH + delta1-Piperideine-2-carboxylate
   pyrroline-2-carboxylate reductase (EC 1.5.1.1): Azospirillum brasilense lhpI (V5YW53)
   Delta1-piperideine-2-carboxylate reductase (EC 1.5.1.21): Pseudomonas aeruginosa lhpD (Q9I492)
   1-pyrroline-2-carboxylate reductase [NAD(P)H] (EC 1.5.1.49): Colwellia psychrerythraea lhpI (Q485R8)
29. FAD + L-Pipecolate <-> FADH2 + 2,3,4,5-Tetrahydropyridine-2-carboxylate
30. NAD+ + L-Pipecolate <-> NADH + H+ + delta1-Piperideine-2-carboxylate
   pyrroline-2-carboxylate reductase (EC 1.5.1.1): Azospirillum brasilense lhpI (V5YW53)
   1-pyrroline-2-carboxylate reductase [NAD(P)H] (EC 1.5.1.49): Colwellia psychrerythraea
31. H2O + 5-Acetamidopentanoate <-> Acetate + 5-Aminopentanoate
32. NADH + H+ + CO2 + 5-Acetamidopentanoate <-> NAD+ + H2O + 6-Acetamido-2-oxohexanoate
33. H2O + NADP+ + N2-(D-1-Carboxyethyl)-L-lysine <-> Pyruvate + H+ + L-Lysine + NADPH
34. (S)-3-Hydroxybutanoyl-CoA <-> H2O + Crotonoyl-CoA
   3-hydroxypropionyl-CoA dehydratase (EC 4.2.1.116): Metallosphaera sedula atpA (A4Y189)
   enoyl-CoA hydratase (EC 4.2.1.17): Arabidopsis thaliana; Bos taurus ECHS1 (Q58DM8); Homo sapiens ECHS1 (P30084), EHHADH (Q08426)
   inhibitors (-): Acetoacetyl-CoA
35. NAD+ + (S)-3-Hydroxybutanoyl-CoA <-> NADH + H+ + Acetoacetyl-CoA
   3-hydroxyacyl-CoA dehydrogenase (EC 1.1.1.35): Escherichia coli fadA (P21151), fadB (P21177); Homo sapiens HSD17B10 (Q99714); Rattus norvegicus
   3-hydroxy-2-methylbutyryl-CoA dehydrogenase (EC 1.1.1.178): Rattus norvegicus
36. L-3-Aminobutyryl-CoA <-> NH3 + Crotonoyl-CoA
   3-aminobutyryl-CoA ammonia-lyase (EC 4.3.1.14): Fusobacterium nucleatum (subsp. nucleatum) kal (Q8RHX1)
37. NAD+ + Homoisocitrate <-> NADH + H+ + Oxaloglutarate
38. Dihydrolipoamide + Glutaryl-CoA <-> Coenzyme A + S-Glutaryldihydrolipoamide
39. O2 + 4-Trimethylammoniobutanoate + 3-Bromo-2-ketoglutarate <-> CO2 + L-Carnitine + 3-Bromo-succinate
   gamma-butyrobetaine dioxygenase (EC 1.14.11.1): Rattus norvegicus Bbox1 (Q9QZU7)
   activators (+): K+
40. Lipoamide + 2-Oxoadipate <-> CO2 + S-Glutaryldihydrolipoamide
41. L-Lysine + Acetyl phosphate <-> Phosphate + N6-Acetyl-L-lysine
42. S-Adenosyl-L-methionine + Protein N6,N6-dimethyl-L-lysine <-> S-Adenosyl-L-homocysteine + Protein N6,N6,N6-trimethyl-L-lysine
43. S-Adenosyl-L-methionine + Protein lysine <-> S-Adenosyl-L-homocysteine + Protein N6-methyl-L-lysine
44. S-Adenosyl-L-methionine + Protein N6-methyl-L-lysine <-> S-Adenosyl-L-homocysteine + Protein N6,N6-dimethyl-L-lysine
45. O2 + 2-Oxoglutarate + Protein lysine <-> H2O + CO2 + Succinate + 5-Hydroxy-L-lysine
   With 2-oxoglutarate as one donor, and incorporation of one atom of oxygen into each donor (EC 1.14.11): Homo sapiens JMJD6 (Q6NYC1)
   cofactors: Fe2+
46. ATP + L-Lysine + tRNA(Lys) <-> Diphosphate + AMP + L-Lysyl-tRNA(Lys)
   lysine---tRNA ligase (EC 6.1.1.6): Bacillus subtilis lysS (P37477); Cricetulus griseus; Homo sapiens KARS1 (Q15046)
47. 3-Dehydroxycarnitine <-> Carnitine
48. Butanoyl-CoA + Acetoacetate <-> Butanoate + Acetoacetyl-CoA
   butyrate---acetoacetate CoA-transferase (EC 2.8.3.9): Clostridium acetobutylicum ctfB (P23673), ctfA (P33752); Clostridium sp.
   cofactors: Ca2+; K+; Li+; Mg2+; Mn2+; NH4+; Na+; Tromethamine
49. H2O + Succinyl-CoA + 2,3,4,5-Tetrahydrodipicolinate <-> Coenzyme A + N-Succinyl-2-L-amino-6-oxoheptanedioate
   2,3,4,5-tetrahydropyridine-2,6-dicarboxylate N-succinyltransferase (EC 2.3.1.117): Escherichia coli dapD (P0A9D8)
50. 4 ATP + Citrate + N6-Acetyl-N6-hydroxy-L-lysine <-> 4 ADP + 4 Phosphate + Aerobactin
51. Phosphate + NADP+ + L-Aspartate 4-semialdehyde <-> H+ + NADPH + 4-Phospho-L-aspartate
   aspartate-semialdehyde dehydrogenase (EC 1.2.1.11): Arabidopsis thaliana; Bacillus subtilis; Escherichia coli asd (P0A9Q9); Haemophilus influenzae asd (P44801); Methanocaldococcus jannaschii; Mycobacterium tuberculosis asd (P9WNX5); Pseudomonas aeruginosa asd (Q51344); Vibrio cholerae asd2 (P23247), asd1 (Q9KQG2)
52. Pyruvate + L-Aspartate 4-semialdehyde <-> 2 H2O + L-2,3-Dihydrodipicolinate
   4-hydroxy-tetrahydrodipicolinate synthase (EC 4.3.3.7): Agrobacterium tumefaciens dapA (Q8UGL3); Escherichia coli dapA (P0A6L2), dapA (P63943), dapA (P63944); Pisum sativum; Staphylococcus aureus dapA (Q5HG25); Triticum aestivum; Zea mays P26259
   inhibitors (-): Acetopyruvate; Aminoethoxyvinylglycine; Homolysine; L-Lysine; Lysine; N6-Methyl-L-lysine; S-(2-Aminoethyl)-L-cysteine; allo-delta-Hydroxylysine; threo-4-Hydroxy-L-lysine
53. L-Glutamate + N2-Acetyl-L-aminoadipate semialdehyde <-> 2-Oxoglutarate + N2-Acetyl-L-lysine
54. H2O + NADP+ + L-2-Aminoadipate 6-semialdehyde <-> H+ + NADPH + L-2-Aminoadipate
   L-aminoadipate-semialdehyde dehydrogenase (EC 1.2.1.31): Saccharomyces cerevisiae LYS2 (P07702), LYS5 (P50113)
   cofactors: Coenzyme A
55. NAD+ + H2O + L-2-Aminoadipate 6-semialdehyde <-> NADH + H+ + L-2-Aminoadipate
   L-aminoadipate-semialdehyde dehydrogenase (EC 1.2.1.31): Homo sapiens ALDH7A1 (P49419)
56. L-Lysine + 2-Oxoglutarate <-> L-Glutamate + L-2-Aminoadipate 6-semialdehyde
   L-lysine 6-transaminase (EC 2.6.1.36): Arabidopsis thaliana DAP (Q93ZN9), ALD1 (Q9ZQI7)
57. H+ + L-Lysine + NADPH + O2 <-> H2O + NADP+ + N6-Hydroxy-L-lysine
58. L-Lysine <-> CO2 + Cadaverine
   arginine decarboxylase (EC 4.1.1.19): Paramecium bursaria chlorella virus 1 A207R (Q84527)
   lysine decarboxylase (EC 4.1.1.18): Aquifex aeolicus speC (O66940); Bartonella henselae BH12730 (A0A0R4J8C9); Giardia lamblia GL50803_0094582 (A8BFD3); Glycine max; Lupinus polyphyllus; Methanosarcina mazei MM_3185 (Q8PS97); Nitrosomonas europaea speC (Q82VZ0); Pseudomonas aeruginosa speC (Q9HVQ3); Selenomonas ruminantium ldc (O50657); Thermotoga maritima TM_1873 (Q9X2I6); Vibrio vulnificus A0A3Q0KZG4
   ornithine decarboxylase (EC 4.1.1.17): Leishmania donovani P27116; Mus musculus Odc1 (P00860); Nicotiana glutinosa ODC (Q9FPK5); Trypanosoma brucei P07805
   adenosylmethionine decarboxylase (EC 4.1.1.50): Arabidopsis thaliana
   activators (+): Fe2+
   inhibitors (-): Cl-; Eflornithine; alpha-Difluoromethyllysine
   cofactors: Pyridoxal phosphate
59. L-Lysine + O2 <-> H2O + CO2 + 5-Aminopentanamide
60. L-Lysine <-> L-beta-Lysine
61. H2O + L-Lysine + O2 <-> NH3 + H2O2 + 6-Amino-2-oxohexanoate
   L-amino-acid oxidase (EC 1.4.3.2): Agkistrodon rhodostoma; Bungarus fasciatus A8QL52; Daboia russelii G8XQX1; Naja kaouthia P0C2D4; Ophiophagus hannah; Rattus norvegicus Hao2 (Q07523)
   cofactors: FAD
62. L-Lysine <-> D-Lysine
   lysine racemase (EC 5.1.1.5): Thermotoga maritima dapF (Q9X1L0), TM_1597 (Q9X1T3)
   amino-acid racemase (EC 5.1.1.10): Bacillus subtilis racX (P32960)
   cofactors: Pyridoxal phosphate
63. 2-Oxoglutarate + L-2-Aminoadipate <-> L-Glutamate + 2-Oxoadipate
   2-aminoadipate transaminase (EC 2.6.1.39): Homo sapiens; Rattus norvegicus Aadat (Q64602); Thermus thermophilus lysN (Q72LL6)
   cofactors: Pyridoxal phosphate
64. 2-Oxoglutarate + 5-Aminopentanoate <-> L-Glutamate + 5-Oxopentanoate
65. O2 + 2-Oxoglutarate + 4-Trimethylammoniobutanoate <-> CO2 + Succinate + Carnitine
   gamma-butyrobetaine dioxygenase (EC 1.14.11.1): Homo sapiens BBOX1 (O75936)
   activators (+): Fe2+
66. 2-Oxoglutarate + N6-Acetyl-L-lysine <-> L-Glutamate + 6-Acetamido-2-oxohexanoate
67. O2 + 2-Oxoglutarate + 4-Trimethylammoniobutanoate <-> CO2 + L-Carnitine + Succinate
   gamma-butyrobetaine dioxygenase (EC 1.14.11.1): Rattus norvegicus Bbox1 (Q9QZU7)
   activators (+): Activator; D-Carnitine; K+
68. 2-Oxoglutarate + D-Lysine <-> D-Amino acid + 6-Amino-2-oxohexanoate
69. H+ + NADPH + Crotonoyl-CoA <-> NADP+ + Butanoyl-CoA
   enoyl-[acyl-carrier-protein] reductase (NADPH, B-specific) (EC 1.3.1.10): Homo sapiens FASN (P49327)
   trans-2-enoyl-CoA reductase (NADPH) (EC 1.3.1.38): Rattus norvegicus
   trans-2-enoyl-CoA reductase (NAD+) (EC 1.3.1.44): Euglena gracilis TER (Q5EU90)
   enoyl-[acyl-carrier-protein] reductase (NADPH) (EC 1.3.1.104): Homo sapiens MECR (Q9BV79)
   inhibitors (-): trans-Hex-2-enoyl-CoA
70. H2O + Crotonoyl-CoA <-> 3-Hydroxybutanoyl-CoA
   3-hydroxyoctanoyl-[acyl-carrier-protein] dehydratase (EC 4.2.1.59): Homo sapiens FASN (P49327)
   enoyl-CoA hydratase (EC 4.2.1.17): Bos taurus ECHS1 (Q58DM8); Homo sapiens ECHS1 (P30084), CDYL (Q9Y232); Mycobacterium tuberculosis htdZ (P9WNP3)
   crotonobetainyl-CoA hydratase (EC 4.2.1.149): Escherichia coli caiD (P31551)
   short-chain-enoyl-CoA hydratase (EC 4.2.1.150): Clostridium acetobutylicum crt (P52046)
71. LL-2,6-Diaminoheptanedioate <-> meso-2,6-Diaminoheptanedioate
   diaminopimelate epimerase (EC 5.1.1.7): Escherichia coli dapF (P0A6K1); Mycobacterium tuberculosis dapF (P9WP19); Thermotoga maritima dapF (Q9X1L0)
72. H2O + N6-Acetyl-L-lysine <-> L-Lysine + Acetate
73. H2O + 2,3,4,5-Tetrahydropyridine-2-carboxylate <-> L-2-Aminoadipate 6-semialdehyde
74. O2 + delta1-Piperideine-2-carboxylate <-> H2O2 + Picolinic acid
   With oxygen as acceptor (EC 1.5.3): Streptomyces tendae nikD (Q9X9P9)
75. H2O + 6-Acetamido-2-oxohexanoate <-> Acetate + 6-Amino-2-oxohexanoate
76. Oxaloglutarate <-> CO2 + 2-Oxoadipate
77. GTP + 5-Hydroxy-L-lysine <-> GDP + 5-Phosphonooxy-L-lysine
   hydroxylysine kinase (EC 2.7.1.81): Homo sapiens HYKK (A2RU49); Rattus norvegicus
   cofactors: Mg2+
78. H2O + N2-Acetyl-L-lysine <-> L-Lysine + Acetate
   In linear amides (EC 3.5.1): Thermus thermophilus lysK (Q8VUS5)
79. L-2-Aminoadipate <-> N2-Acetyl-L-aminoadipate
80. ATP + L-2-Aminoadipate <-> Diphosphate + L-2-Aminoadipate adenylate
   L-2-aminoadipate reductase (EC 1.2.1.95): Saccharomyces cerevisiae LYS2 (P07702)
81. Cadaverine <-> Piperideine
82. H2O + 5-Aminopentanamide <-> NH3 + 5-Aminopentanoate
83. L-beta-Lysine <-> (3S,5S)-3,5-Diaminohexanoate
84. 6-Amino-2-oxohexanoate <-> H2O + delta1-Piperideine-2-carboxylate
85. D-Lysine <-> 2,5-Diaminohexanoate
   beta-lysine 5,6-aminomutase (EC 5.4.3.3): Clostridium sticklandii kamE (E3PRJ4), kamD (E3PRJ5)
   cofactors: Coenzyme B12; Pyridoxal phosphate
86. NAD+ + Coenzyme A + 2-Oxoadipate <-> NADH + H+ + CO2 + Glutaryl-CoA
   dihydrolipoyl dehydrogenase (EC 1.2.4.2 2.3.1.61 1.8.1.4): Azotobacter vinelandii P18925, sucA (P20707), sucB (P20708)
87. NAD+ + H2O + 5-Oxopentanoate <-> NADH + H+ + Glutarate
   L-glutamate gamma-semialdehyde dehydrogenase (EC 1.2.1.88): Homo sapiens
88. NAD+ + Butanoyl-CoA <-> NADH + H+ + Crotonoyl-CoA
   enoyl-[acyl-carrier-protein] reductase (NADH) (EC 1.3.1.9): Arabidopsis thaliana MOD1 (Q9SLA8); Escherichia coli fabI (P0AEK4); Plasmodium falciparum fabI (Q965D5), FabI (Q9BH77); Pseudomonas aeruginosa fabI (Q9ZFE4); Spinacia oleracea; Staphylococcus aureus fabI (Q2FZQ3); Streptococcus pneumoniae fabK (Q9FBC5)
   trans-2-enoyl-CoA reductase (NAD+) (EC 1.3.1.44): Euglena gracilis TER (Q5EU90); Vibrio cholerae fabV (Q9KRA3)
   inhibitors (-): (4R)-4-Benzyl-2-(thiophen-3-yl)-4,5-dihydro-1,3-oxazole; (4S)-4-Benzyl-2-(thiophen-3-yl)-4,5-dihydro-1,3-oxazole; 1-Benzyl-4-(4-methoxyphenyl)-1H-imidazole; 1-Benzyl-4-[4-(trifluoromethyl)phenyl]-1H-imidazole; 1-Methyl-4-(thiophen-3-yl)-1H-imidazole; 1-[(2-Methylphenyl)methyl]-4-(thiophen-3-yl)-1H-imidazole; 1-[(3-Methylphenyl)methyl]-4-(thiophen-3-yl)-1H-imidazole; 1-[(3-Nitrophenyl)methyl]-4-(thiophen-3-yl)-1H-imidazole; 1-[(4-Methoxyphenyl)methyl]-4-(thiophen-3-yl)-1H-imidazole; 1-[(4-Methylphenyl)methyl]-4-(thiophen-2-yl)-1H-imidazole; 1-[(4-Methylphenyl)methyl]-4-(thiophen-3-yl)-1H-imidazole; 1-[([1,1'-Biphenyl]-4-yl)methyl]-4-(thiophen-3-yl)-1H-imidazole; 3-[(4-Methylphenyl)methyl]-5-(thiophen-3-yl)-1,2,4-oxadiazole; 4-(2,3-Dichlorophenyl)-1-[(4-Methylphenyl)methyl]-1H-imidazole; 4-(4-Methoxyphenyl)-1-[(4-methylphenyl)methyl]-1H-imidazole; 4-(4-Methoxyphenyl)-1-{[4-(trifluoromethyl)phenyl]methyl}-1H-imidazole; 4-[(4-Methylphenyl)methyl]-2-(thiophen-3-yl)-1,3-oxazole; 4-{[4-(Thiophen-3-yl)-1H-imidazol-1-yl]methyl}aniline; 4-{[4-(Thiophen-3-yl)-1H-imidazol-1-yl]methyl}benzoic acid; 5-(4-Methoxyphenyl)-2-[(3-methylphenyl)methyl]-1H-imidazole; 5-[(4-Methylphenyl)methyl]-3-(thiophen-3-yl)-1,2,4-oxadiazole; 6-Methyl-2-(propylsulfonyl)thieno[3,2-d][1,2,3]diazaborinin-1(2H)-ol; Cyperine; Phenylimidazole derivative; Triclosan
89. meso-2,6-Diaminoheptanedioate <-> L-Lysine + CO2
   diaminopimelate decarboxylase (EC 4.1.1.20): Escherichia coli lysA (P00861); Methanocaldococcus jannaschii lysA (Q58497); Staphylococcus aureus lysA (Q5HG20); Vibrio vulnificus A0A3Q0L347
   inhibitors (-): 1,6-Diaminohexane; 1,7-Diaminoheptane; Adipate; Azelaic acid; Cadaverine; Hexanoate
   cofactors: Pyridoxal phosphate
90. H2O + NADP+ + meso-2,6-Diaminoheptanedioate <-> H+ + NADPH + NH3 + L-2-Amino-6-oxoheptanedioate
91. ATP + N2-Acetyl-L-aminoadipate <-> ADP + N2-Acetyl-L-aminoadipyl-delta-phosphate
92. L-2-Aminoadipate adenylate + Holo-Lys2 <-> AMP + alpha-Aminoadipoyl-S-acyl enzyme
93. NAD+ + H2O + (3S,5S)-3,5-Diaminohexanoate <-> NADH + H+ + NH3 + (S)-5-Amino-3-oxohexanoate
   L-erythro-3,5-diaminohexanoate dehydrogenase (EC 1.4.1.11): Fusobacterium nucleatum (subsp. nucleatum) kdd (Q8RHX3)
94. H2O + NADP+ + 2,5-Diaminohexanoate <-> H+ + NADPH + NH3 + 2-Amino-5-oxohexanoate
95. NAD+ + H2O + 2,5-Diaminohexanoate <-> NADH + H+ + NH3 + 2-Amino-5-oxohexanoate
96. ATP + Coenzyme A + Glutarate <-> ADP + Phosphate + Glutaryl-CoA
97. L-2-Amino-6-oxoheptanedioate <-> H2O + 2,3,4,5-Tetrahydrodipicolinate
98. H+ + NADPH + N2-Acetyl-L-aminoadipyl-delta-phosphate <-> Phosphate + NADP+ + N2-Acetyl-L-aminoadipate semialdehyde
99. H+ + NADPH + alpha-Aminoadipoyl-S-acyl enzyme <-> NADP+ + L-2-Aminoadipate 6-semialdehyde + Holo-Lys2
100. NADP+ + 2,3,4,5-Tetrahydrodipicolinate <-> H+ + NADPH + L-2,3-Dihydrodipicolinate
   4-hydroxy-tetrahydrodipicolinate reductase (EC 1.17.1.8): Escherichia coli dapB (P04036); Mycobacterium tuberculosis dapB (P9WP23)
   inhibitors (-): Pyridine 2,6-dicarboxylate
101. NAD+ + 2,3,4,5-Tetrahydrodipicolinate <-> NADH + H+ + L-2,3-Dihydrodipicolinate
   4-hydroxy-tetrahydrodipicolinate reductase (EC 1.17.1.8): Escherichia coli dapB (P04036); Mycobacterium tuberculosis dapB (P9WP23)
   inhibitors (-): Dipicolinic acid